Data on one enzyme class from the literature (BRENDA) (part 8 of 8)
Reaction: (2R,3S)-3-isopropylmalate + NAD+ = (2S)-2-isopropyl-3-oxosuccinate + NADH + H+

Temperature Stability [°C]:
- 85 95 thermal degeneration curves of wild-type and mutant enzymes at pH 7.6, overview; Thermus thermophilus [Watanabe 2006b]

pH Optimum:
- 7.6 8 assay at; Thermus thermophilus [Watanabe 2006b]

Enzyme: EC 1.1.1.85: 3-isopropylmalate dehydrogenase.

References:
[Watanabe 2006b] Watanabe, K.; Ohkuri, T.; Yokobori, S.; Yamagishi, A. Designing thermostable proteins: ancestral mutants of 3-isopropylmalate dehydrogenase designed by using a phylogenetic tree (2006), J. Mol. Biol., 355, 664-674.